EC 1.1.1.95: phosphoglycerate dehydrogenase (BRENDA) (part 6 of 6)

Protein in Bombyx mori: bmphgdh (H9JRZ9) [Yamamoto 2021]
Substrates and products in Bombyx mori: 3-phosphooxypyruvate + NADH + H+ -> 3-phospho-D-glycerate + NAD+ [Yamamoto 2021]
Cofactors in Bombyx mori: NADH (no activity in presence of NADPH) [Yamamoto 2021]
KM in Bombyx mori: 0.027 mM for 3-phosphooxypyruvate (pH and temperature not specified in the publication) [Yamamoto 2021]
Function in Bombyx mori: physiological function (key enzyme involved in the synthesis of L-serine. Might play a crucial role in the provision of L-serine in the larva of Bombyx mori) [Yamamoto 2021]
Expression in Bombyx mori: down-regulated (a sericin-deficient silkworm strain displays reduced expression of bmphgdh mRNA) [Yamamoto 2021]
Source tissue in Bombyx mori: midgut (high expression levels of bmphgdh messenger RNA (mRNA)) [Yamamoto 2021]; silk gland (high expression levels of bmphgdh messenger RNA (mRNA)) [Yamamoto 2021]
pH optimum in Bombyx mori: 7 [Yamamoto 2021]
pH range in Bombyx mori: 4-9 (pH 4.0: about 82% of maximal activity, pH 9.0: about 80% of maximal activity) [Yamamoto 2021]
Temperature optimum in Bombyx mori: 30 °C [Yamamoto 2021]
Temperature range in Bombyx mori: 20-50 °C (at temperatures of 20-50°C, the activity of the enzyme is greater than 80% of maximal activity) [Yamamoto 2021]
Cloning in Bombyx mori: expression in Escherichia coli [Yamamoto 2021]
Names used in Bombyx mori: D-3-phosphoglycerate dehydrogenase [Yamamoto 2021]; Phgdh [Yamamoto 2021]

Protein in Oryctolagus cuniculus: studied in [Willis 1964, Lund 1986]
Substrates and products in Oryctolagus cuniculus: 3-phosphoglycerate + NAD+ <=> 3-phosphohydroxypyruvate + NADH [Willis 1964, Lund 1986]
Cofactors in Oryctolagus cuniculus: NAD+ [Willis 1964, Lund 1986]; NADH [Willis 1964, Lund 1986]
Specific activity in Oryctolagus cuniculus: 81.3 µmol/min/mg [Lund 1986]
Source tissue in Oryctolagus cuniculus: brain [Willis 1964]; kidney [Willis 1964]; liver [Willis 1964, Lund 1986]; overview about distribution in animal tissues [Willis 1964]
Subunits in Oryctolagus cuniculus: tetramer (4 * 60000, SDS-PAGE) [Lund 1986]
Molecular weight in Oryctolagus cuniculus: 60000 Da (4 * 60000, SDS-PAGE) [Lund 1986]; 247000 Da (HPLC gel filtration) [Lund 1986]
Temperature optimum in Oryctolagus cuniculus: 25 °C (assay at) [Willis 1964]
Storage in Oryctolagus cuniculus: -80°C, 20 mM sodium phosphate buffer, pH 7.2 [Lund 1986]

Protein in Acanthamoeba castellanii: U3RH61 [Deng 2015]
Natural substrates and products in Acanthamoeba castellanii: 3-phospho-D-glycerate + NAD+ -> 3-phosphonooxypyruvate + NADH + H+ [Deng 2015]
Cofactors in Acanthamoeba castellanii: NAD+ [Deng 2015]
Expression in Acanthamoeba castellanii: there is no significant change in the mRNA expression level after the incubation with L-serine [Deng 2015]
Source tissue in Acanthamoeba castellanii: trophozoite [Deng 2015]
Subunits in Acanthamoeba castellanii: x * 50000, SDS-PAGE [Deng 2015]; x * 47700, calculated from amino acid sequence [Deng 2015]
Molecular weight in Acanthamoeba castellanii: 47700 Da [Deng 2015]; 50000 Da (x * 50000, SDS-PAGE) [Deng 2015]
pI in Acanthamoeba castellanii: 7.6 (calculated from amino acid sequence) [Deng 2015]
Cloning in Acanthamoeba castellanii: expressed in Escherichia coli BL21(DE3) cells [Deng 2015]
Names used in Acanthamoeba castellanii: PGDH [Deng 2015]

Protein in Bos taurus / Canis lupus familiaris: studied in [Willis 1964]
Substrates and products in Bos taurus / Canis lupus familiaris: 3-phosphoglycerate + NAD+ <=> 3-phosphohydroxypyruvate + NADH [Willis 1964]
Cofactors in Bos taurus / Canis lupus familiaris: NAD+ [Willis 1964]; NADH [Willis 1964]
Source tissue in Bos taurus / Canis lupus familiaris: brain [Willis 1964]; kidney [Willis 1964]; liver [Willis 1964]; overview about distribution in animal tissues [Willis 1964]
Temperature optimum in Bos taurus / Canis lupus familiaris: 25 °C (assay at) [Willis 1964]

Protein in Mycobacterium tuberculosis H37Rv: serA (P9WNX3) [Burton 2007, Dey 2008, Burton 2009a, Xu 2019]
Natural substrates and products in Mycobacterium tuberculosis H37Rv: phosphonooxypyruvate + NADH + H+ -> ? [Dey 2008, Burton 2009a]; 3-phospho-D-glycerate + NAD+ <=> 3-phosphooxypyruvate + NADH + H+ (first step of L-serine biosynthesis) [Xu 2019]
Substrates and products in Mycobacterium tuberculosis H37Rv: 3-phosphohydroxypyruvate + NAD+ <=> ? [Burton 2007]; phosphonooxypyruvate + NADH + H+ -> ? (very slow NADH binding in absence of substrate, productive NADH binding, that would support catalytic turnover, is dependent on the presence of substrate, active site structure with the catalytic His280, modelling of ligand-free and substrate-bound active site, overview) [Dey 2008]; phosphonooxypyruvate + NADH + H+ -> ? (catalytic His280, active site, regulatory, and substrate binding site structures, overview) [Burton 2009a]; 2-oxoglutarate + NADH + H+ -> D-2-hydroxyglutarate + NAD+ (wild-type enzyme shows no activity. Mutant enzymes R72A and R72L utilize 2-oxoglutarate as substrate) [Xu 2019]; 3-phospho-D-glycerate + NAD+ <=> 3-phosphooxypyruvate + NADH + H+ [Xu 2019]; 3-phosphooxypyruvate + NADH + H+ <=> 3-phospho-D-glycerate + NAD+ [Xu 2019]

Protein in Pseudomonas aeruginosa: serA (Q9I6H5) [Zhang 2017]
Natural substrates and products in Pseudomonas aeruginosa: 3-phospho-D-glycerate + NAD+ <=> 3-phosphooxypyruvate + NADH + H+ [Zhang 2017]
Function in Pseudomonas aeruginosa: metabolism (key enzyme in L-serine biosynthesis. The coupling between D-3-phosphoglycerate dehydrogenase (SerA) and D-2-hydroxyglutarate dehydrogenase (D2HGDH) sits in the hub of L-serine biosynthesis and establishes a linkage among intermediates in glycolysis, TCA cycle, and amino acid biosynthesis. The reactions catalyzed by cytoplasmic SerA and mitochondrial D2HGDH may be coupled through the shuttle of 2-ketoglutarate and D-2-hydroxyglutarate between the cytosol and mitochondrial matrix) [Zhang 2017]
Localisation in Pseudomonas aeruginosa: cytoplasm [Zhang 2017]
Names used in Pseudomonas aeruginosa: D-3-PG dehydrogenase [Zhang 2017]; D-3-phosphoglycerate dehydrogenase [Zhang 2017]; Phgdh [Zhang 2017]; serA [Zhang 2017]

Protein in Pseudomonas stutzeri: serA (A4VGK3) [Zhang 2017]
Natural substrates and products in Pseudomonas stutzeri: 3-phospho-D-glycerate + NAD+ <=> 3-phosphooxypyruvate + NADH + H+ [Zhang 2017]
Function in Pseudomonas stutzeri: metabolism (key enzyme in L-serine biosynthesis. The coupling between D-3-phosphoglycerate dehydrogenase (SerA) and D-2-hydroxyglutarate dehydrogenase (D2HGDH) sits in the hub of L-serine biosynthesis and establishes a linkage among intermediates in glycolysis, TCA cycle, and amino acid biosynthesis. The reactions catalyzed by cytoplasmic SerA and mitochondrial D2HGDH may be coupled through the shuttle of 2-ketoglutarate and D-2-hydroxyglutarate between the cytosol and mitochondrial matrix) [Zhang 2017]
Localisation in Pseudomonas stutzeri: cytoplasm [Zhang 2017]
Names used in Pseudomonas stutzeri: D-3-PG dehydrogenase [Zhang 2017]; D-3-phosphoglycerate dehydrogenase [Zhang 2017]; Phgdh [Zhang 2017]; serA [Zhang 2017]

Protein in Frog / Pigeon: studied in [Willis 1964]
Substrates and products in Frog / Pigeon: 3-phosphoglycerate + NAD+ <=> 3-phosphohydroxypyruvate + NADH [Willis 1964]
Cofactors in Frog / Pigeon: NAD+ [Willis 1964]; NADH [Willis 1964]
Source tissue in Frog / Pigeon: liver [Willis 1964]; overview about distribution in animal tissues [Willis 1964]
Temperature optimum in Frog / Pigeon: 25 °C (assay at) [Willis 1964]

Protein in Pyrococcus horikoshii: PH0520 (O58256) [Kumar 2014]
Subunits in Pyrococcus horikoshii: dimer [Kumar 2014]
Crystal structure in Pyrococcus horikoshii: crystal structures is determined using X-ray diffraction to resolution of 1.95 A, crystals are grown at room temperature by sitting-drop method [Kumar 2014]
Cloning in Pyrococcus horikoshii: expression in Escherichia coli [Kumar 2014]
Names used in Pyrococcus horikoshii: NAD-dependent D-3-phosphoglycerate dehydrogenase [Kumar 2014]; PGDH [Kumar 2014]

Protein in Neurospora crassa: studied in [Sojka 1967]
Substrates and products in Neurospora crassa: 3-phosphoglycerate + NAD+ <=> 3-phosphohydroxypyruvate + NADH [Sojka 1967]
Cofactors in Neurospora crassa: NAD+ [Sojka 1967]; NADH [Sojka 1967]
Temperature optimum in Neurospora crassa: 25 °C (assay at) [Sojka 1967]

Protein in Salmonella enterica subsp. enterica serovar Typhimurium: studied in [Umbarger 1962]
Substrates and products in Salmonella enterica subsp. enterica serovar Typhimurium: 3-phosphoglycerate + NAD+ <=> 3-phosphohydroxypyruvate + NADH [Umbarger 1962]
Cofactors in Salmonella enterica subsp. enterica serovar Typhimurium: NAD+ [Umbarger 1962]; NADH [Umbarger 1962]
Temperature optimum in Salmonella enterica subsp. enterica serovar Typhimurium: 25 °C (assay at) [Umbarger 1962]

Protein in Haemophilus influenzae: studied in [Pizer 1969]
Substrates and products in Haemophilus influenzae: 3-phosphoglycerate + NAD+ <=> 3-phosphohydroxypyruvate + NADH [Pizer 1969]
Cofactors in Haemophilus influenzae: NAD+ [Pizer 1969]; NADH [Pizer 1969]
Temperature optimum in Haemophilus influenzae: 25 °C (assay at) [Pizer 1969]

Protein in Escherichia coli K12: serA (P0A9T0) [Xu 2019]
Natural substrates and products in Escherichia coli K12: 3-phospho-D-glycerate + NAD+ <=> 3-phosphooxypyruvate + NADH + H+ (first step of L-serine biosynthesis) [Xu 2019]
Substrates and products in Escherichia coli K12: 2-oxoglutarate + NADH + H+ -> D-2-hydroxyglutarate + NAD+ [Xu 2019]; 3-phospho-D-glycerate + NAD+ <=> 3-phosphooxypyruvate + NADH + H+ [Xu 2019]; 3-phosphooxypyruvate + NADH + H+ <=> 3-phospho-D-glycerate + NAD+ [Xu 2019]

Protein in Saccharomyces cerevisiae: studied in [Albers 2003]
Natural substrates and products in Saccharomyces cerevisiae: 3-phosphoglycerate + NAD+ -> 3-phosphohydroxypyruvate + NADH (the enzyme catalyzes the first reaction of serine and glycine biosynthesis. SER3 and SER33 encode phosphoglycerate dehydrogenases. The requirement for the SER-dependent phosphoglycerate pathway is conditional since the glyoxylate route of serine/glycine biosynthesis is glucose repressed. Ser33p is likely to be the main isoenzyme of the phosphoglycerate pathway during growth on glucose) [Albers 2003]
Substrates and products in Saccharomyces cerevisiae: 3-phosphoglycerate + NAD+ -> 3-phosphohydroxypyruvate + NADH [Albers 2003]
Cofactors in Saccharomyces cerevisiae: NAD+ [Albers 2003]

Protein in Escherichia coli K-12: gene pgk [Ida 2005]
Cloning in Escherichia coli K-12: DNA and amino sequence analysis, phylogenetic analysis, sequence comparisons [Ida 2005]
Names used in Escherichia coli K-12: PGK [Ida 2005]; phosphoglycerate kinase [Ida 2005]

Protein in Nitrosolobus sp. / Nitrosomonas sp. / Nitrosospira sp. / Nitrosovibrio sp.: gene pgk, several strains, overview [Ida 2005]
Cloning in Nitrosolobus sp. / Nitrosomonas sp. / Nitrosospira sp. / Nitrosovibrio sp.: DNA and amino sequence analysis, phylogenetic analysis, sequence comparisons, expression in Escherichia coli strain JM109 [Ida 2005]
Names used in Nitrosolobus sp. / Nitrosomonas sp. / Nitrosospira sp. / Nitrosovibrio sp.: PGK [Ida 2005]; phosphoglycerate kinase [Ida 2005]

Protein in Mycobacterium tuberculosis ATCC 25618: serA (P9WNX3) [Grant 2018]
Natural substrates and products in Mycobacterium tuberculosis ATCC 25618: 3-phospho-D-glycerate + NAD+ -> 3-phosphooxypyruvate + NADH + H+ (enzyme in the L-serine biosynthetic pathway) [Grant 2018]
Substrates and products in Mycobacterium tuberculosis ATCC 25618: 3-phospho-D-glycerate + NAD+ <=> 3-phosphooxypyruvate + NADH + H+ [Grant 2018]; 3-phosphooxypyruvate + NADH + H+ <=> 3-phospho-D-glycerate + NAD+ [Grant 2018]

Protein in Corynebacterium glutamicum SYPS-062: F2X354 [Xu 2015a]
Natural substrates and products in Corynebacterium glutamicum SYPS-062: 3-phospho-D-glycerate + NAD+ -> 3-phosphonooxypyruvate + NADH + H+ [Xu 2015a]
Substrates and products in Corynebacterium glutamicum SYPS-062: 2-oxoglutarate + NADH + H+ -> ? [Xu 2015a]

Protein in Acanthamoeba castellanii ATCC 30011: U3RH61 [Deng 2015]
Natural substrates and products in Acanthamoeba castellanii ATCC 30011: 3-phospho-D-glycerate + NAD+ -> 3-phosphonooxypyruvate + NADH + H+ [Deng 2015]

Protein in Pseudomonas stutzeri A1501: serA (A4VGK3) [Zhang 2017]
Natural substrates and products in Pseudomonas stutzeri A1501: 3-phospho-D-glycerate + NAD+ <=> 3-phosphooxypyruvate + NADH + H+ [Zhang 2017]

Protein in Pyrococcus horikoshii DSM 12428: PH0520 (O58256) [Kumar 2014]

References:
[Willis 1964] Willis, J.E.; Sallach, H.J. The occurence of D-3-phosphoglycerate dehydrogenase in animal tissues (1964), Biochim. Biophys. Acta, 81, 39-54.
[Sojka 1967] Sojka, G.A.; Garner, H.R. The serine biosynthetic pathway in Neurospora crassa (1967), Biochim. Biophys. Acta, 148, 42-47.
[Umbarger 1962] Umbarger, H.E.; Umbarger, M.A. Biosynthetic pathway of serine in Salmonella typhimurium (1962), Biochim. Biophys. Acta, 62, 193-195.
[Pizer 1969] Pizer, L.I.; Ponce-de-Leon, M.; Michalka, J. Serine biosynthesis and regulation in Haemophilus influenzae (1969), J. Bacteriol., 97, 1357-1361.
[Lund 1986] Lund, K.; Merrill, D.K.; Guynn, R.W. Purification and subunit structure of phosphoglycerate dehydrogenase from rabbit liver (1986), Biochem. J., 238, 919-922.
[Albers 2003] Albers, E.; Laize, V.; Blomberg, A.; Hohmann, S.; Gustafsson, L. Ser3p (Yer081wp) and Ser33p (Yil074cp) are phosphoglycerate dehydrogenases in Saccharomyces cerevisiae (2003), J. Biol. Chem., 278, 10264-10272.
[Ida 2005] Ida, T.; Kugimiya, M.; Kogure, M.; Takahashi, R.; Tokuyama, T. Phylogenetic relationships among ammonia-oxidizing bacteria as revealed by gene sequences of glyceraldehyde 3-phosphate dehydrogenase and phosphoglycerate kinase (2005), J. Biosci. Bioeng., 99, 569-576.
[Burton 2007] Burton, R.L.; Chen, S.; Xu, X.L.; Grant, G.A. A novel mechanism for substrate inhibition in Mycobacterium tuberculosis D-3-phosphoglycerate dehydrogenase (2007), J. Biol. Chem., 282, 31517-31524.
[Dey 2008] Dey, S.; Burton, R.L.; Grant, G.A.; Sacchettini, J.C. Structural analysis of substrate and effector binding in Mycobacterium tuberculosis D-3-phosphoglycerate dehydrogenase (2008), Biochemistry, 47, 8271-8282.
[Burton 2009a] Burton, R.L.; Chen, S.; Xu, X.L.; Grant, G.A. Role of the anion-binding site in catalysis and regulation of Mycobacterium tuberculosis D-3-phosphoglycerate dehydrogenase (2009), Biochemistry, 48, 4808-4815.
[Kumar 2014] Kumar, S.M.; Pampa, K.J.; Manjula, M.; Hemantha Kumar, G.; Kunishima, N.; Lokanath, N.K. Crystal structures of type IIIH NAD-dependent D-3-phosphoglycerate dehydrogenase from two thermophiles (2014), Biochem. Biophys. Res. Commun., 451, 126-130.
[Xu 2015a] Xu, G.; Jin, X.; Guo, W.; Dou, W.; Zhang, X.; Xu, Z. Characterization, modification, and overexpression of 3-phosphoglycerate dehydrogenase in Corynebacterium glutamicum for enhancing L-serine production (2015), Ann. Microbiol., 65, 929-935.
[Deng 2015] Deng, Y.; Wu, D.; Tachibana, H.; Cheng, X. Molecular cloning and expression of phosphoglycerate dehydrogenase and phosphoserine aminotransferase in the serine biosynthetic pathway from Acanthamoeba castellanii (2015), Parasitol. Res., 114, 1387-1395.
[Xu 2019] Xu, X.L.; Grant, G.A. Determinants of substrate specificity in D-3-phosphoglycerate dehydrogenase. Conversion of the M. tuberculosis enzyme from one that does not use alpha-ketoglutarate as a substrate to one that does (2019), Arch. Biochem. Biophys., 671, 218-224 .
[Yamamoto 2021] Yamamoto, K.; Mohri, S.; Furuya, S. D-3-phosphoglycerate dehydrogenase from the silkworm Bombyx mori Identification, functional characterization, and expression (2021), Arch. Insect Biochem. Physiol., 106, e21751 .
[Grant 2018] Grant, G.A. D-3-Phosphoglycerate dehydrogenase (2018), Front. Mol. Biosci., 5, 110 .
[Zhang 2017] Zhang, W.; Zhang, M.; Gao, C.; Zhang, Y.; Ge, Y.; Guo, S.; Guo, X.; Zhou, Z.; Liu, Q.; Zhang, Y.; Ma, C.; Tao, F.; Xu, P. Coupling between D-3-phosphoglycerate dehydrogenase and D-2-hydroxyglutarate dehydrogenase drives bacterial L-serine synthesis (2017), Proc. Natl. Acad. Sci. USA, 114, E7574-E7582 .